Reaction: Bergaptol + Geranyl diphosphate <=> Bergamottin + Diphosphate
KEGG reaction R12881

Equation:
Bergaptol + Geranyl diphosphate <=> Bergamottin + Diphosphate

Compounds:
* Diphosphate (C00013, H4P2O7)
* Geranyl diphosphate (C00341, C10H20O7P2)
* Bergaptol (C00758, C11H6O4)
* Bergamottin (C22152, C21H22O4)

Pathways:
* Biosynthesis of various plant secondary metabolites (map00999)

Enzymes:
* (EC 2.5.1.-)

References:
* Munakata R et al. Parallel evolution of UbiA superfamily proteins into aromatic O-prenyltransferases in plants. Proc Natl Acad Sci U S A 118:e2022294118 (2021) PMID:33883279
